DTTP biosynthesis in Sinorhizobium medicae (strain WSM419) (Ensifer medicae)

Class: Pyrimidine metabolism

Member: Thymidylate synthase, gene thyA (Smed_2021), UniProt A6UB24, EC 2.1.1.45
  dUMP + (6R)-5,10-methylene-5,6,7,8-tetrahydrofolate = 7,8-dihydrofolate + dTMP [RHEA:12104]
  Location: Cytoplasm
  Function: Catalyzes the reductive methylation of 2'-deoxyuridine-5'-monophosphate (dUMP) to 2'-deoxythymidine-5'-monophosphate (dTMP) while utilizing 5,10-methylenetetrahydrofolate (mTHF) as the methyl donor and reductant in the reaction, yielding dihydrofolate (DHF) as a by-product. This enzymatic reaction provides an intracellular de novo source of dTMP, an essential precursor for DNA biosynthesis.
  Evidence for the pathway: by sequence model
